Category: GLIOMA SUSCEPTIBILITY 1
Organism: Homo sapiens
Source: DisGeNet, disease

Members (4):
ERBB2, H3-3A, H3C11, IDH2